Pathway figure: MTOR signaling pathway and the cell cycle pathway associated with lung adenocarcinoma as reported in
Paper: A NOVEL AND EFFICIENT ALGORITHM FOR DE NOVO DISCOVERY OF MUTATED DRIVER PATHWAYS IN CANCER. Binghui Liu, et al. Ann Appl Stat. ;11(3):1481-1512. PMC5823541, F1
Automatic matches of the figure's words to Homo sapiens gene names (unchecked): NF1, ATM, MDM2, STK11, TSC2, TSC1, TP53, MTOR

Caption: The mTOR signaling pathway and the cell cycle pathway associated with lung adenocarcinoma as reported in . The KRAS gene is one of the three oncogenes in the Ras family.
